Ppfia1 (MGI:MGI:1924750)
Organism: Mus musculus
Type: Gene Ontology causal activity model

Annotated activities:
- Ppfia1 acts causally upstream of or within negative regulation of protein localization to plasma membrane [GO_REF:0000008]
- Ppfia1 acts causally upstream of or within negative regulation of stress fiber assembly [GO_REF:0000008]
- Ppfia1 has protein binding; input Grip1 [PMID 19013515]
- Ppfia1 has protein binding; input Erc2 [PMID 23791195]
- Ppfia1 has protein binding; input Diaph1 [PMID 22266902]
- Ppfia1 has protein binding; input Lin7c [PMID 16186258]